PHETA1 (Homo sapiens): relations recorded in Comparative Toxicogenomics Database
Pathway Commons computed the links between genes from records about chemicals. Many just mean that two genes share a chemical or a treatment in the cited papers.

PHETA1 is affected by 4-\{[(5,5,8,8-tetramethyl-5,6,7,8-tetrahydronaphthalen-2-yl)carbonyl]amino\}benzoic acid [PMID 16982809]; CGP 52608 [PMID 28238834]; CH-223191 [PMID 28655636]; Licochalcone B [PMID 33647349]; N(alpha)-methyl-L-tryptophan [PMID 31054353]; Rosiglitazone [PMID 16982809]; aristolochic acid A [PMID 33212167]; benzo[a]pyrene [PMID 27901495]; cisplatin [PMID 27392435]; diazinon [PMID 22964155]; dicrotophos [PMID 28302478]; paracetamol [PMID 29067470, 33387578]; sodium dodecyl sulfate [PMID 31734321]; sunitinib [PMID 31533062]; tris(2-butoxyethyl) phosphate [PMID 29024780]; urethane [PMID 28818685].
PHETA1 is in a complex with RORA.